A drug

Properties
  Formula: C20H25N5O3S
  Exact mass: 415.1678
  Mol weight: 415.51

Efficacy
  Anti-ulcerative, H2 receptor antagonist

Targets
  HRH2

Pathways of the targets
  Neuroactive ligand-receptor interaction (hsa04080)
  Gastric acid secretion (hsa04971)

Interactions
  Drug interaction

Class
  Gastrointestinal agent
  DG01975  Agents for peptic ulcer
  DG01481  Histamine receptor H2 antagonist

The drug described above: Donetidine (USAN)
KEGG drug D03889

Classification
  Drug groups > Gastrointestinal agent > DG01975  Agents for peptic ulcer > DG01481  Histamine receptor H2 antagonist
  Target-based classification of drugs > G Protein-coupled receptors > Rhodopsin family > Histamine > HRH2

Cross-references
  CAS: 99248-32-5
  PubChem: 17397973
  ChEBI: 188848
  LigandBox: D03889
  NIKKAJI: J39.196D
